KEGG pathways and DEGs related to the high-temperature stress response in the Manila clam
Energy metabolism and the transcriptome provide new insights into the response mechanism of Manila clam (Rudiatapes philippinarum) between Southern and Northern China populations under high-temperature stress. Weizhi Shi, et al. BMC Genomics. 2026;27(NA). PMC12997834, F7

The KEGG pathways and DEGs related to the high-temperature stress response in the Manila clam. The cysteine and methionine metabolism pathways (A), the biosynthesis of amino acids pathways (B), and the arachidonic acid metabolism pathways (C). The red box indicates the upregulated genes in the pathway and the green box indicates the downregulated genes in the pathway

Possible Homo sapiens genes, matched automatically to the figure's text: TH, LTB, ALOX12
